5-dehydro-L-gluconate (cpd34961) in ModelSEED biochemistry

formula C6H9O7, charge -1, mass 193.133; SMILES O=C([O-])[C@@H](O)[C@H](O)[C@@H](O)C(=O)CO; InChIKey IZSRJDGCGRAUAR-LMVFSUKVSA-M

Synonyms: 5-keto-L-gluconate; L-5-ketogluconate; L-5-oxogluconate; L-xylo-hex-5-ulosonate

MetaCyc CPD-14806; ChEBI 137108

Formed in:
- NAD + L-gluconate <=> NADH + H+ + 5-dehydro-L-gluconate (rxn40772)
- NADP + D-idonate <=> NADPH + H+ + 5-dehydro-L-gluconate (rxn43149)
- H2O + 2,4-didehydro-inositol => 5-dehydro-L-gluconate (rxn45210)
- H2O + 3-dehydro-scyllo-inosose => 5-dehydro-L-gluconate (rxn53466)
Consumed in:
- 5-dehydro-L-gluconate <=> D-Tagaturonate (rxn44001)